Type: small molecule
Organism: Homo sapiens

Curated causal relations that act on it:
DOLK (Dolichol kinase) up-regulates the quantity of [this small molecule] by chemical modification.
  Evidence (PMID 16923818; in vitro): Dolichol kinase (DK) catalyzes the CTP-dependent phosphorylation of dolichol in the biosynthesis de novo and possibly the recycling of dolichyl monophosphate in yeast and mammals.

DPM complex (complex: DPM1, DPM2, DPM3) up-regulates the quantity of [this small molecule] by chemical modification.
  Evidence (PMID 10835346; Homo sapiens): Dolichol-phosphate-mannose (DPM) synthase generates mannosyl donors for glycosylphosphatidylinositols, N-glycan and protein O- and C-mannosylation.

Regulated entity: dolichyl beta-D-mannosyl phosphate
Identifier: CHEBI:17624